# ULBP3
Organism: Homo sapiens
Protein name: UL16-binding protein 3

Ligands in cell-cell communication lists:
- F11R (Junctional adhesion molecule A): listed by Cellinker (via LIANA), NicheNet v2
- F3 (Tissue factor): listed by Cellinker (via LIANA)